Pathway figure: New Twist in Protein Kinase B/Akt Signaling: Role of Altered Cancer Cell Metabolism in Akt-Mediated Therapy Resistance
Paper: A New Twist in Protein Kinase B/Akt Signaling: Role of Altered Cancer Cell Metabolism in Akt-Mediated Therapy Resistance. Isabell Götting, et al. Int J Mol Sci. 2020 Nov;21(22):8563. PMC7697684, F3
Candidate Homo sapiens genes, from OCR of the figure and alias matching: PRPS2, PRPS1, NADK, HK2, PPAT, TKT, GART, PGAM1, CAD, PFAS, DHODH, PAICS, ADSL, UMPS, ATIC, GMPS

Caption: Nucleotide synthesis pathway: de novo synthesis of pyrimidines and purines and salvage pathway, utilizing phospho-ribose pyrophosphate (PRPP) produced in Akt-regulated pathways to generate uridine monophosphate (UMP), adenosine monophosphate (AMP) and guanosine monophosphate (GMP). Enzymes of the pyrimidine synthesis in light blue, enzymes of the purine synthesis in turquoise, enzymes involved in generating PRPP in dark blue. Akt-dependent activation is marked with green arrows, the metabolic pathway of de novo synthesis is marked with black arrows and the salvage pathway is marked with grey arrows. Abbreviations: pyrimidine synthesis: carbamoyl-phosphate synthetase (CAD), dihydroorotase, dihydroorotate dehydrogenase (DHODH), uridine monophosphate synthetase (UMPS); purine synthesis: adenylosuccinate lyase (ADSL), 5-aminoimidazole-4-carboxamide ribonucleotide formyltransferase (ATIC), glycinamide ribonucleotide transformylase (GART), phosphoribosylaminoimidazole carboxylase and phosphoribosylamino-imidazolesuccinocarboxamide synthase (PAICS), phosphoribosyl-formylglycinamidine synthase (PFAS), phosphoribosyl pyrophosphate amidotransferase (PPAT); the salvage pathway: adenylosuccinate synthase (ADSS), adenine phosphoribosyltransferase (APRT) guanine monophosphate synthase (GMPS), hypoxanthine phosphoribosyltransferase (HPRT), inosine monophosphate dehydrogenase (IMPDH); generation of PRPP; hexokinase 2 (HK2), NAD kinase (NADK), phosphoglycerate mutase 1 (PGAM1), pentose phosphate pathway (PPP), ribose-phosphate pyrophosphokinase 1/2 (PRPS1/2), transketolase (TKT).
